MNXR197032: reaction in the MetaNetX namespace

Reaction: Norcraugsodine (MNXM165024) + a reduced two electron carrier (MNXM36) = norbelladine (MNXM7595) + Acceptor (MNXM8975)
Not balanced or not checked.
Compounds:
- Norcraugsodine (MNXM165024; chebi:190754), C15H15NO3, charge 0, SMILES OC1=CC=C(CC/N=C/C2=CC(O)=C(O)C=C2)C=C1
- a reduced two electron carrier (MNXM36; metacycM:Donor-H2), H4*, charge 0, SMILES [H][*]([H])([H])[H]
- norbelladine (MNXM7595; chebi:134001), C15H18NO3, charge 1, SMILES OC1=CC=C(CC[NH2+]CC2=CC(O)=C(O)C=C2)C=C1
- Acceptor (MNXM8975; keggC:C00028)

The same reaction in each source database:
- MetaCyc RXN-18121: norbelladine + an oxidized electron carrier <= norcraugsodine + a reduced two electron carrier
